Regulon: SoxR regulon
Species: Shewanella amazonensis SB2B
Database: RegPrecise 3
Biological process: Superoxide stress response
Effector: Paraquat
Regulator family: MerR
Regulator locus tag: Sama_3347
Regulog: SoxR - Shewanellaceae
Regulator type: Transcription factor
Regulation mode: repressor
Size: 2 genes in 2 operons
Method: comparative genomics reconstruction; positions are relative to the first gene's start codon

Regulated operons:
- PF11158. Site: ACCTCAAGTTGACTTGAAGT at -62 (score 6.2). Genes: PF11158 (Sama_3348): Protein of unknown function DUF2938.
- soxR. Site: ACTTCAAGTCAACTTGAGGT at -32 (score 6.2). Genes: soxR (Sama_3347): Redox-sensitive transcriptional activator, MerR family.
